Differential Regulation of ER Ca2+ Uptake and Release Rates Accounts for Multiple Modes of Ca2+-induced Ca2+ Release (CellML model, repository SemBioProcess/SemGen)

Publication: PMID 11865019

This model is consistently represented within the CellML but contains sets of algebraic equations that prevent the model from being solved in currently available software - 03/08.
ValidateCellML found unit inconsistencies in this model
Calcium is an important signalling ion, and changes in Ca2+ concentration ([Ca2+]) regulate diverse processes in many cellular compartments. In excitable cells, depolarisation-induced Ca2+ entry increases [Ca2+]i, leading to secondary changes in [Ca2+] within organelles such as mitochondria and ER that regulate specific Ca2+-sensitive targets within these organelles. Although mitochondria accumulate Ca2+ in response to depolarisation-evoked [Ca2+]i elevations (see The Colegrove et al Model Of Mitochondrial Ca2+ Uptake And Release, 2000), the ER is also an important component in Ca2+ signalling in virtually all non-muscle cells, and it has been described as either a Ca2+ source or sink. Different modes of net ER Ca2+ transport are expected to have very different effects on cytoplasmic and intraluminal Ca2+ signals and on the processes they regulate (see The Albrecht et al Model Of Multiple Modes of Ca2+-induced Ca2+ Release in Sympathetic Neurons, 2001).
In a follow up study to their 2001 paper, Meredith A. Albrecht, Stephen L. Colegrove and David D. Friel have examined how differential regulation of ER Ca2+ uptake and release rates accounts for multiple modes of Ca2+-induced Ca2+ release. Three different macroscopic Ca2+ fluxes were modelled: JSERCA, the rate of Ca2+ uptake via SR Ca-ATPases; JICa, the total cytoplasmic Ca2+ flux when SR Ca-ATPases are inhibited; and Jpm, the rate of Ca2+ extrusion across the plasma membrane. One additional flux Jrelease was calculated from the difference between JICa and Jpm (see below). This mathematical model has been translated into a CellML description which can be downloaded in various formats as described in .
The complete original paper reference is cited below:
Differential Regulation of ER Ca2+ Uptake and Release Rates Accounts for Multiple Modes of Ca2+-induced Ca2+ Release, Meredith A. Albrecht, Stephen L. Colegrove and David D. Friel, 2002, The Journal Of General Physiology , 119, 211-233. (Full text and PDF versions of the article are available for Journal Members on the JGP website.) PubMed ID: 11865019

Component cytoplasmic_calcium
  d(Ca_i)/dtime = -J_i
  J_i = J_pm + J_ER
Component intraluminal_calcium
  d(Ca_ER)/dtime = J_ER * v_i * k_i / (v_ER * k_ER)
  Ca_ER_init = Ca_i + J_SERCA * Ca_i / (P_ER * Ca_i / v_i)
Component total_cytoplasmic_Ca_flux
  values: F = 96.5 coulomb per millimole
  J_ICa = I_Ca / (2 * F * v_i * k_i)
Component Ca_extrusion_across_the_plasma_membrane
  values: k_leak_pm = 1.5e-07 per second, Vmax_extru = 25 nanomolar per second, EC50_extru = 386 nanomolar, n_extru = 2.4, Ca_o = 2 millimolar
  J_pm = J_extru + J_ICa
  J_extru = k_i^(-1) * (k_leak_pm * (Ca_i - Ca_o) + Vmax_extru / (1 + (EC50_extru / Ca_i)^n_extru))
Component Ca_uptake_by_SR_Ca_ATPase
  values: Vmax_SERCA = 2146 nanomolar per second, EC50_SERCA = 30.3 micromolar, n_SERCA = 2.5
  J_SERCA = Vmax_SERCA / (k_i * (1 + (EC50_SERCA / Ca_i)^n_SERCA))
Component ER_Ca_release
  values: P_basal = 0.009 per second, Pmax_RyR = 0.05 per second, EC50_RyR = 2641 nanomolar, n_RyR = 0.96
  J_release = P_ER * (Ca_i - Ca_ER) / (v_i * k_i)
  J_ER = J_SERCA + J_release
  P_ER = v_i * (P_basal + Pmax_RyR / (1 + (EC50_RyR / Ca_i)^n_RyR))